Protein Disulfide Isomerase in Breast Cancer
Roles of Protein Disulfide Isomerase in Breast Cancer. Suhui Yang, et al. Cancers (Basel). 2022 Feb;14(3):745. PMC8833603, F4

ER stress and the UPR pathway. The figure was adapted and modified from Powell and Foster, Cancer Medicine 2021 []. The figure was created with BioRender.com.

Automatic matches of the figure's words to Homo sapiens gene names (unchecked): ATF6, ATF4, EIF2A
Automatic matches of the figure's words to Mus musculus gene names (unchecked): Atf6, Atf4, Eif2a
